MNXR134646: R06441

Reaction: dTDP 1-ester with 2,6-dideoxy-L-erythro-hexopyranos-3-ulose (MNXM5140) = dTDP 1-ester with (6S)-5,6-dihydro-4-hydroxy-6-methyl-5-oxo-2H-pyran (MNXM5141)
Not balanced or not checked.

The same reaction in each source database:
- ModelSEED rxn04303 (R06441): 2 H+ + dTDP 1-ester with (6S)-5,6-dihydro-4-hydroxy-6-methyl-5-oxo-2H-pyran = dTDP 1-ester with 2,6-dideoxy-L-erythro-hexopyranos-3-ulose
